# Thiamin monophosphate
KEGG compound C01081
Also called: Thiamine monophosphate; Thiamin phosphate; Thiamine phosphate; TMP

Properties
Formula: C12H18N4O4PS
Exact mass: 345.0786
Mol weight: 345.34

Reactions
Thiamin diphosphate + H2O <=> Thiamin monophosphate + Orthophosphate (R00615, EC 3.6.1.15, 3.6.1.-)
ATP + Thiamin monophosphate <=> ADP + Thiamin diphosphate (R00617, EC 2.7.4.16)
ATP + Thiamine <=> ADP + Thiamin monophosphate (R02134, EC 2.7.1.89)
Thiamin monophosphate + H2O <=> Thiamine + Orthophosphate (R02135, EC 3.1.3.1, 3.1.3.100)
4-Amino-5-hydroxymethyl-2-methylpyrimidine diphosphate + 4-Methyl-5-(2-phosphooxyethyl)thiazole <=> Diphosphate + Thiamin monophosphate (R03223, EC 2.5.1.3)
4-Amino-5-hydroxymethyl-2-methylpyrimidine diphosphate + 2-(2-Carboxy-4-methylthiazol-5-yl)ethyl phosphate <=> Thiamin monophosphate + Diphosphate + CO2 (R10712, EC 2.5.1.3)
4-Amino-5-hydroxymethyl-2-methylpyrimidine diphosphate + 2-[(2R,5Z)-2-Carboxy-4-methylthiazol-5(2H)-ylidene]ethyl phosphate <=> Diphosphate + Thiamin monophosphate + CO2 (R11312, EC 2.5.1.3)

Pathways
Thiamine metabolism (map00730)
Metabolic pathways (map01100)
Biosynthesis of cofactors (map01240)

Modules
Thiamine biosynthesis, prokaryotes, AIR (+ DXP/tyrosine) => TMP/TPP (M00127)
Thiamine biosynthesis, prokaryotes, AIR (+ DXP/glycine) => TMP/TPP (M00895)
Thiamine biosynthesis, archaea, AIR (+ NAD+) => TMP/TPP (M00896)
Thiamine biosynthesis, plants, AIR (+ NAD+) => TMP/thiamine/TPP (M00897)
Thiamine biosynthesis, pyridoxal-5P => TMP/thiamine/TPP (M00898)
Thiamine salvage pathway, HMP/HET => TMP (M00899)

Cross-references
PubChem: 4319
ChEBI: 9533
KNApSAcK: C00019628
PDB-CCD: TPS[PDBj]
J-GLOBAL: J221.489J
